Curated chemical-gene interactions, Comparative Toxicogenomics Database
Organism: Homo sapiens

The compound results in increased expression of protein:
- TDRD7 (PMID 32273341)

Interactions in context:
- Apigenin inhibits the reaction [the compound results in increased cleavage of and results in increased secretion of IL1B protein] (PMID 29960001)
- the compound results in increased cleavage of and results in increased secretion of IL1B protein (PMID 29960001)
- [Tetradecanoylphorbol Acetate co-treated with the compound] results in increased secretion of IL1B protein (PMID 24158569)
- tyrosyl-valyl-alanyl-aspartic acid fluoromethyl ketone analog inhibits the reaction [the compound results in increased cleavage of and results in increased secretion of IL1B protein] (PMID 29960001)

Effects on cell and tissue processes:
- Apigenin inhibits the reaction [the compound results in increased positive regulation of protein-containing complex assembly], in THP-1 Cells (PMID 29960001)
- Apigenin inhibits the reaction [[the compound results in increased positive regulation of protein-containing complex assembly] promotes the reaction [AIM2 protein binds to PYCARD protein binds to CASP1 protein]], in THP-1 Cells (PMID 29960001)
- the compound results in increased positive regulation of protein-containing complex assembly, in THP-1 Cells (PMID 29960001)
- [the compound results in increased positive regulation of protein-containing complex assembly] promotes the reaction [AIM2 protein binds to PYCARD protein binds to CASP1 protein], in THP-1 Cells (PMID 29960001)

Compound: Poly dA-dT (MeSH D011067)
